PCNA-RFC
Signalling relations curated in SPIKE. Organism: Homo sapiens.
PCNA is loaded to the DNA by RFC in DNA replication, and in NER

- Complex with members: RFC, PCNA
- Downstream: PCNA-RFC activates (+) MUTL-alpha by physical interaction, acting on PMS2 [Kadyrov 2006, PMID 16873062]
- Downstream: PCNA-RFC activates (+) POLH by physical interaction [Haracska 2001, PMID 11585903]
- Downstream: PCNA-RFC activates (+) the regulation of End of the repair process by SSB by physical interaction, acting on SSB [Zharkov 2008, PMID 18259689]
- Interacts with: LP-BER [PMID 10559260]